VEZT (vezatin, adherens junctions transmembrane protein)
Signalling relations curated in SPIKE. Organism: Homo sapiens.

Member of: ALC (complex)
Upstream: ADGRV1 activates (+) VEZT [Michalski 2007, PMID 17567809]
Interacts with: USH2A [PMID 17567809]; MYO7A [PMID 11080149]